Organism: Homo sapiens
Category: Drug Action

## Description
Lacidipine is a lipophilic dihydropyridine calcium channel blocker with a slow onset of action used to treat hypertension. Lacidipine is a lipophilic dihydropyridine calcium antagonist with an intrinsically slow onset of activity. Due to its long duration of action, lacidipine does not lead to reflex tachycardia. It displays specificity in the vascular smooth muscle, where it acts as an antihypertensive agent to dilate peripheral arterioles and reduce blood pressure. Lacidipine is a specific and potent calcium antagonist with a predominant selectivity for calcium channels in the vascular smooth muscle. Its main action is to dilate predominantly peripheral and coronary arteries, reducing peripheral vascular resistance and lowering blood pressure. By blocking the voltage-dependent L-type calcium channels, it prevents the transmembrane calcium influx. Normally, calcium ions serve as intracellular messengers or activators in exictable cells including vascular smooth muscles. The influx of calcium ultimately causes the excitation and depolarization of the tissues. Lacidipine inhibits the contractile function in the vascular smooth muscle and reduce blood pressure. Due to its high membrane partition coefficient, some studies suggest that lacidipine may reach the receptor via a two-step process; it first binds and accumulates in the membrane lipid bilayer and then diffuses within the membrane to the calcium channel receptor. It is proposed that lacidipine preferentially blocks the inactivated state of the calcium channel. Possible side effects of using lacidipine may include dizziness, headache, nausea, and weakness.

## Proteins
Myosin light chain kinase, smooth muscle (MYLK, Q15746); Myosin light chain 3 (MYL3, P08590); Inositol 1,4,5-trisphosphate receptor type 1 (ITPR1, Q14643); Voltage-dependent L-type calcium channel subunit beta-1 (CACNB1, Q02641); Voltage-dependent L-type calcium channel subunit alpha-1C (CACNA1C, Q13936); Voltage-dependent calcium channel subunit alpha-2/delta-1 (CACNA2D1, P54289); Calmodulin; Kinase

## Genes in the diagram
PPP1CB, CALM1

## Compounds and other labels in the diagram
Activation; Calcium; Inhibition; Magnesium; Manganese; Protein

## References
PMID 29126136, PMID 14524737, PMID 3417683, PMID 3357795, PMID 2789520, PMID 10198165, PMID 8575746, PMID 9160829, PMID 6385987, PMID 7925473, PMID 12508121, PMID 2843813

Pathway: Lacidipine Action Pathway (SMP0126320)